# DVU2827 regulon

Organism: Desulfomicrobium baculatum DSM 4028
Source: RegPrecise 3
Regulator type: Transcription factor
Size: 6 genes in 2 operons
Method: comparative genomics reconstruction; positions are relative to the first gene's start codon

Regulated operons:
- dtcP-dctM-Dbac_1590. Sites: CGTCGCAAACTTGCAACA at -422 (score 5.5); GGTTGCAAATTTGCAACG at -370 (score 5.8). Genes: dtcP (Dbac_1588): TRAP dicarboxylate transporter, DctP subunit; dctM (Dbac_1589): TRAP dicarboxylate transporter, DctM subunit; Dbac_1590: amidohydrolase family protein.
- Dbac_1587-Dbac_1586-Dbac_1585. Sites: CGTTGCAAATTTGCAACC at -308 (score 5.8); TGTTGCAAGTTTGCGACG at -256 (score 5.5). Genes: Dbac_1587: Pyruvate formate-lyase (EC 2.3.1.54); Dbac_1586: Pyruvate formate-lyase activating enzyme (EC 1.97.1.4); Dbac_1585: PAS modulated sigma54 specific transcriptional regulator, Fis family.

Biological process: Pyruvate metabolism
Regulator family: Fis
Regulator locus tag: Dbac_1585
Regulog: DVU2827 - Desulfovibrionales
